Pathway: fatty acid biosynthesis
Organism: Neisseria meningitidis serogroup B (strain ATCC BAA-335 / MC58)

Class: Lipid metabolism

Member: Acyl carrier protein, gene acpP (NMB0220), UniProt P63442
  Location: Cytoplasm
  Function: Carrier of the growing fatty acid chain in fatty acid biosynthesis.
  Evidence for the pathway: by sequence model
Member: Beta-ketoacyl-[acyl-carrier-protein] synthase III, gene fabH (NMB1916), UniProt Q9JXR6, EC 2.3.1.180
  malonyl-[ACP] + acetyl-CoA + H(+) = 3-oxobutanoyl-[ACP] + CO2 + CoA [RHEA:12080]
  Location: Cytoplasm
  Evidence for the pathway: by sequence model
Member: Enoyl-[acyl-carrier-protein] reductase [NADH] FabI, gene fabI (NMB0336), UniProt Q9K151, EC 1.3.1.9
  a 2,3-saturated acyl-[ACP] + NAD(+) = a (2E)-enoyl-[ACP] + NADH + H(+) [RHEA:10240]
